MNXR205771: reaction in the MetaNetX namespace

Reaction: Fatty-Acid-Ld-Pc-Pool [side 1] = Fatty-Acid-Ld-Pc-Pool [side 2]
Mass and charge balanced. Transport between compartments.
Compounds:
- Fatty-Acid-Ld-Pc-Pool (MNXM1563675; vmhM:HC02066), CHO2*, charge 0, SMILES [*]C(=O)O

The same reaction in each source database:
- VMH HMR_9723: Fatty-Acid-Ld-Pc-Pool [lysosome] => Fatty-Acid-Ld-Pc-Pool [cytosol]
